Organism: Homo sapiens

Regulation collected from pathway and interaction resources:
1. PAX5 (Paired box protein Pax-5) inhibits [this gene product] [BioGRID, HINT, HPRD, Lit-BM-17, SIGNOR; PMID 12153506, 10811620]
2. PHF12 (PHD finger protein 12) activates [this gene product] [SIGNOR; PMID 11390640]
3. Signalling regulators without a cited paper, each activates [this gene product]: NFATC2 [Wang]
4. AR (Androgen receptor) regulates transcription of [this gene product] [HTRIdb; PMID 20610535]
5. E2F4 (Transcription factor E2F4) regulates transcription of [this gene product] [HTRIdb, PAZAR, ReMap, DoRothEA confidence B; PMID 17531812]
6. FOXP3 (Forkhead box protein P3) regulates transcription of [this gene product] [HTRIdb; PMID 20554955]
7. MYC (Myc proto-oncogene protein) induces transcription of [this gene product] [TFactS; PMID 11085504]

Intercellular roles and location: intracellular

Target: TLE4
Identifier: Q04727
Protein name: Transducin-like enhancer protein 4